One subsystem of iJN1463, a genome-scale metabolic model of Pseudomonas putida KT2440: 33 reactions and 34 genes.

1. Aspartate kinase, EC 2.7.2.4
   L-Aspartate + ATP <=> 4-Phospho-L-aspartate + ADP  (cytosol)
   Genes: lysC

2. Aspartate-semialdehyde dehydrogenase, EC 1.2.1.11
   L-Aspartate 4-semialdehyde + NADP+ + Phosphate <=> 4-Phospho-L-aspartate + H+ + NADPH  (cytosol)
   Genes: asd

3. Homoserine dehydrogenase (NADPH), EC 1.1.1.3
   L-Homoserine + NADP+ <=> L-Aspartate 4-semialdehyde + H+ + NADPH  (cytosol)
   Genes: PP_0664 or hom

4. Dihydrodipicolinate synthase
   L-Aspartate 4-semialdehyde + Pyruvate => 2,3-Dihydrodipicolinate + 2 H2O + H+  (cytosol)
   Genes: dapA-I

5. Dihydrodipicolinate reductase (NADPH), EC 1.3.1.26
   2,3-Dihydrodipicolinate + H+ + NADPH => NADP+ + 2,3,4,5-Tetrahydrodipicolinate  (cytosol)
   Genes: dapB

6. Tetrahydrodipicolinate succinylase, EC 2.3.1.117
   H2O + Succinyl-CoA + 2,3,4,5-Tetrahydrodipicolinate => CoA + N-Succinyl-2-L-amino-6-oxoheptanedioate  (cytosol)
   Genes: dapD

7. Succinyldiaminopimelate transaminase, EC 2.6.1.17
   2-Oxoglutarate + N-Succinyl-LL-2,6-diaminoheptanedioate <=> L-Glutamate + N-Succinyl-2-L-amino-6-oxoheptanedioate  (cytosol)
   Genes: dapC or astC

8. 5-aminopentanoate:2-oxoglutarate aminotransferase, EC 2.6.1.48
   5-Aminopentanoate + 2-Oxoglutarate <=> L-Glutamate + 5-Oxopentanoate  (cytosol)
   Genes: gabT

9. 2 aminoadipate transaminase, EC 2.6.1.39
   2 Oxoadipate + L-Glutamate <=> L 2 Aminoadipate + 2-Oxoglutarate  (cytosol)

10. D Lysine2 oxoglutarate aminotransferase
   2-Oxoglutarate + D-Lysine <=> 6-Amino-2-oxohexanoate + D-Glutamate  (cytosol)
   Genes: amaC

11. PPD2CSPp spontaneous cyclization reaction
   6-Amino-2-oxohexanoate <=> Delta1-Piperideine-2-carboxylate + H2O  (cytosol)
   Genes: PP_s0001

12. L PipecolateNADP 2 oxidoreductase, EC 1.5.1.1, 1.5.1.25, 1.5.1.21
   Delta1-Piperideine-2-carboxylate + H+ + NADPH => L-pipecolic acid; piperidine-2-carboxylic acid + NADP+  (cytosol)
   Genes: dpkA

13. L Pipecolateoxygen 1 6 oxidoreductase, EC 1.5.3.7
   L-pipecolic acid; piperidine-2-carboxylic acid + O2 => Hydrogen peroxide + H+ + 2,3,4,5-Tetrahydropyridine-2-carboxylate  (cytosol)
   Genes: amaA

14. AAPSAS, EC 1.4.1.18, 1.2.1.31
   H2O + H+ + 2,3,4,5-Tetrahydropyridine-2-carboxylate <=> L 2 Aminoadipate 6 semialdehyde  (cytosol)
   Genes: PP_s0001

15. L-aminoadipate-semialdehyde dehydrogenase (NADH), EC 1.2.1.31
   L 2 Aminoadipate 6 semialdehyde + H2O + NAD+ => L 2 Aminoadipate + 2 H+ + NADH  (cytosol)
   Genes: amaB

16. D Lysinepyruvate aminotransferase
   D-Lysine + Pyruvate <=> 6-Amino-2-oxohexanoate + D-Alanine  (cytosol)
   Genes: amaC

17. Glutarate hydroxylase
   2-Oxoglutarate + Glutarate + O2 => (S)-2-Hydroxyglutarate + CO2 + Succinate  (cytosol)
   Genes: csiD

18. S-2-hydroxyglutarate oxidase
   (S)-2-Hydroxyglutarate + O2 => 2-Oxoglutarate + Hydrogen peroxide  (cytosol)
   Genes: lhgO

19. Cadaverine aminotranferase
   1,5-Diaminopentane + 2-Oxoglutarate => L-Glutamate + H2O + H+ + Piperideine  (cytosol)

20. Piperideine dehydrogenase, EC 1.5.1
   2 H2O + NAD+ + Piperideine => 5-Aminopentanoate + H+ + NADH  (cytosol)

21. Glutarate-semialdehyde:NAD+ oxidoreductase, EC 1.2.1.20
   H2O + NAD+ + 5-Oxopentanoate <=> Glutarate + 2 H+ + NADH  (cytosol)
   Genes: gabD-I

22. Glutaryl-CoA synthetase, EC 6.2.1.6
   ATP + CoA + Glutarate => ADP + Glutaryl-CoA mitochondria + Phosphate  (cytosol)

23. Glutaryl-CoA dehydrogenase (citosol), EC 1.3.8.6, 1.3.99.7
   FAD + Glutaryl-CoA mitochondria + H+ => Crotonoyl-CoA + CO2 + FADH2  (cytosol)
   Genes: gcdH

24. 2 Oxoadipatelipoamde 2 oxidoreductase decarboxylating and acceptor succinylating, EC 1.2.4.2
   2 Oxoadipate + H+ + Lipoamide => S-Glutaryldihydrolipoamide + CO2  (cytosol)
   Genes: sucB

25. Glutaryl CoAdihydrolipoamide S succinyltransferase, EC 2.3.1.61
   S-Glutaryldihydrolipoamide + CoA => Dihydrolipoamide + Glutaryl-CoA mitochondria  (cytosol)
   Genes: sucA

26. Succinyl-diaminopimelate desuccinylase, EC 3.5.1.18
   H2O + N-Succinyl-LL-2,6-diaminoheptanedioate => LL-2,6-Diaminoheptanedioate + Succinate  (cytosol)
   Genes: dapE

27. Diaminopimelate epimerase, EC 5.1.1.7
   LL-2,6-Diaminoheptanedioate <=> Meso-2,6-Diaminoheptanedioate  (cytosol)
   Genes: PP_3790 or dapF

28. Diaminopimelate decarboxylase, EC 4.1.1.20
   Meso-2,6-Diaminoheptanedioate + H+ => CO2 + L-Lysine  (cytosol)
   Genes: lysA-II or lysA-I

29. Lysine decarboxylase, EC 4.1.1.18
   H+ + L-Lysine => 1,5-Diaminopentane + CO2  (cytosol)
   Genes: ldcC

30. Lysine oxygenase, EC 1.13.12.2
   L-Lysine + O2 => 5-Aminopentanamide + CO2 + H2O + H+  (cytosol)
   Genes: davB

31. 5 aminopentanamide amidohydrolase
   5-Aminopentanamide + H2O + H+ => 5-Aminopentanoate + Ammonium  (cytosol)
   Genes: davA

32. Lysine racemase, EC 5.1.1.5, 5.1.1.9
   L-Lysine <=> D-Lysine  (cytosol)
   Genes: alr

33. D Amino acid dehydrogenase
   FAD + H2O + D-Lysine => 6-Amino-2-oxohexanoate + FADH2 + Ammonium  (cytosol)
   Genes: amaD or dadA-II or dadA-I or dauA

Subsystem: Lysine Metabolism